Reaction: Ganglioside GM2 (homo sapiens) + H2O = GA2 (homo sapiens) + N-acetyl-beta-neuraminate
Not balanced or not checked.
Compounds:
- Ganglioside GM2 (homo sapiens) (MNXM1103862; biggM:gm2_hs), C50H85N3O26*, charge -1, SMILES [*]C(=O)N[C@@H](CO[C@@H]1O[C@H](CO)[C@@H](O[C@@H]2O[C@H](CO)[C@H](O[C@@H]3O[C@H](CO)[C@H](O)[C@H](O)[C@H]3NC(C)=O)[C@H](O[C@]3(C(=O)[O-])C[C@H](O)[C@@H](NC(C)=O)[C@H]([C@H](O)[C@H](O)CO)O3)[C@H]2O)[C@H](O)[C@H]1O)[C@H](O)/C=C/CCCCCCCCCCCCC
- H2O (WATER; mnx:WATER), H2O, charge 0, SMILES [H]O[H]
- GA2 (homo sapiens) (MNXM1104128; biggM:ga2_hs), C39H69N2O18*, charge 0, SMILES [*]C(=O)N[C@@H](CO[C@@H]1O[C@H](CO)[C@@H](O[C@@H]2O[C@H](CO)[C@H](O[C@@H]3O[C@H](CO)[C@H](O)[C@H](O)[C@H]3NC(C)=O)[C@H](O)[C@H]2O)[C@H](O)[C@H]1O)[C@H](O)/C=C/CCCCCCCCCCCCC
- N-acetyl-beta-neuraminate (MNXM1106047; chebi:58705), C11H18NO9, charge -1, SMILES CC(=O)N[C@H]1[C@H]([C@H](O)[C@H](O)CO)O[C@](O)(C(=O)[O-])C[C@@H]1O

The same reaction in each source database:
- BiGG: N-Acetylneuraminate + GA2 (homo sapiens) = H2O H2O + Ganglioside GM2 (homo sapiens)

Names: Sialidase, Cytosol (Neu2)

Source identifiers: BiGG NEU25
MetaNetX MNXR159771
